Organism: Homo sapiens
EC: 7.2.2.13
Location: Membrane; Multi-pass membrane protein
General function: Involved in ATP binding
Specific function: This is the catalytic component of the active enzyme, which catalyzes the hydrolysis of ATP coupled with the exchange of sodium and potassium ions across the plasma membrane. This action creates the electrochemical gradient of sodium and potassium, providing the energy for active transport of various nutrients.
Domains: Hydrolase (PF00702), E1-E2_ATPase (PF00122), Cation_ATPase_C (PF00689), Cation_ATPase_N (PF00690)

Associated metabolites:
Sodium; Adenosine triphosphate; Magnesium; Potassium; ADP; Phosphate; Water

Pathways:
3-Methylthiofentanyl Action Pathway (SMP00679); Acebutolol Action Pathway (SMP00296); Aldosterone-regulated sodium reabsorption (map04960); Alfentanil Action Pathway (SMP00413); Alprenolol Action Pathway (SMP00297); Alvimopan Action Pathway (SMP00685); Amiloride Action Pathway (SMP00133); Amiodarone Action Pathway (SMP00665); Amlodipine Action Pathway (SMP00376); Anileridine Action Pathway (SMP00674); Arbutamine Action Pathway (SMP00664); Atenolol Action Pathway (SMP00298); Bendroflumethiazide Action Pathway (SMP00090); Benzocaine Action Pathway (SMP00392); Betaxolol Action Pathway (SMP00299); Bevantolol Action Pathway (SMP00668); Bile secretion (map04976); Bisoprolol Action Pathway (SMP00300); Blue diaper syndrome (SMP00583); Bopindolol Action Pathway (SMP00657); Bumetanide Action Pathway (SMP00088); Bupivacaine Action Pathway (SMP00393); Bupranolol Action Pathway (SMP00670); Buprenorphine Action Pathway (SMP00684); Carbohydrate digestion and absorption (map04973); Cardiac muscle contraction (map04260); Carfentanil Action Pathway (SMP00414); Carteolol Action Pathway (SMP00658); Carvedilol Action Pathway (SMP00367); Chloroprocaine Action Pathway (SMP00394); Chlorothiazide Action Pathway (SMP00078); Chlorthalidone Action Pathway (SMP00122); Citalopram Action Pathway (SMP00424); Cocaine Action Pathway (SMP00395); Codeine Action Pathway (SMP00405); Cyclothiazide Action Pathway (SMP00103); Cystinuria (SMP00723); Desipramine Action Pathway (SMP00423); Dezocine Action Pathway (SMP00676); Dibucaine Action Pathway (SMP00396); Dihydromorphine Action Pathway (SMP00689); Diltiazem Action Pathway (SMP00359); Dimethylthiambutene Action Pathway (SMP00680); Diphenoxylate Action Pathway (SMP00675); Disopyramide Action Pathway (SMP00325); Dobutamine Action Pathway (SMP00662); Endocrine and other factor-regulated calcium reabsorption (map04961); Epinephrine Action Pathway (SMP00661); Eplerenone Action Pathway (SMP00135); Escitalopram Action Pathway (SMP00425); Esmolol Action Pathway (SMP00301); Ethacrynic Acid Action Pathway (SMP00097); Ethylmorphine Action Pathway (SMP00681); Felodipine Action Pathway (SMP00377); Fentanyl Action Pathway (SMP00415); Flecainide Action Pathway (SMP00331); Fluoxetine Action Pathway (SMP00426); Fosphenytoin (Antiarrhythmic) Action Pathway (SMP00326); Furosemide Action Pathway (SMP00115); Gastric acid secretion (map04971); Glucose Transporter Defect (SGLT2) (SMP00184); Hartnup Disorder (SMP00189); Heroin Action Pathway (SMP00407); Hydrochlorothiazide Action Pathway (SMP00100); Hydrocodone Action Pathway (SMP00411); Hydroflumethiazide Action Pathway (SMP00108); Hydromorphone Action Pathway (SMP00410); Ibutilide Action Pathway (SMP00332); Iminoglycinuria (SMP00193); Imipramine Action Pathway (SMP00422); Indapamide Action Pathway (SMP00110); Insulin secretion (map04911); Isoprenaline Action Pathway (SMP00663); Isradipine Action Pathway (SMP00378); Ketobemidone  Action Pathway (SMP00690); Kidney Function (SMP00483); Labetalol Action Pathway (SMP00368); Lactose Degradation (SMP00457); Lactose Intolerance (SMP00458); Levallorphan Action Pathway (SMP00683); Levobunolol Action Pathway (SMP00666); Levobupivacaine Action Pathway (SMP00397); Levomethadyl Acetate Action Action Pathway (SMP00677); Levorphanol Action Pathway (SMP00673); Lidocaine (Antiarrhythmic) Action Pathway (SMP00328); Lidocaine (Local Anaesthetic) Action Pathway (SMP00398); Lysinuric Protein Intolerance (SMP00197); Lysinuric protein intolerance (LPI) (SMP00585); Mepivacaine Action Pathway (SMP00399); Methadone Action Pathway (SMP00408); Methadyl Acetate Action Pathway (SMP00678); Methyclothiazide Action Pathway (SMP00081); Metipranolol Action Pathway (SMP00667); Metolazone Action Pathway (SMP00105); Metoprolol Action Pathway (SMP00302); Mexiletine Action Pathway (SMP00329); Mineral absorption (map04978); Morphine Action Pathway (SMP00406); Muscle/Heart Contraction (SMP00588); Nadolol Action Pathway (SMP00303); Nalbuphine Action Pathway (SMP00691); Naloxone Action Pathway (SMP00688); Naltrexone Action Pathway (SMP00687); Nebivolol Action Pathway (SMP00366); Nicotine Action Pathway (SMP00431); Nifedipine Action Pathway (SMP00379); Nimodipine Action Pathway (SMP00380); Nisoldipine Action Pathway (SMP00381); Nitrendipine Action Pathway (SMP00382); Oxprenolol Action Pathway (SMP00304); Oxybuprocaine Action Pathway (SMP00400); Oxycodone Action Pathway (SMP00409); Oxymorphone Action Pathway (SMP00412); Pancreatic secretion (map04972); Penbutolol Action Pathway (SMP00305); Pentazocine Action Pathway (SMP00686); Phenytoin (Antiarrhythmic) Action Pathway (SMP00327); Pindolol Action Pathway (SMP00306); Polythiazide Action Pathway (SMP00080); Practolol Action Pathway (SMP00669); Prilocaine Action Pathway (SMP00401); Procainamide (Antiarrhythmic) Action Pathway (SMP00324); Procaine Action Pathway (SMP00402); Proparacaine Action Pathway (SMP00403); Propoxyphene Action Pathway (SMP00672); Propranolol Action Pathway (SMP00307); Protein digestion and absorption (map04974); Proximal tubule bicarbonate reclamation (map04964); Quinethazone Action Pathway (SMP00091); Quinidine Action Pathway (SMP00323); Remifentanil Action Pathway (SMP00416); Ropivacaine Action Pathway (SMP00404); Salivary secretion (map04970); Sotalol Action Pathway (SMP00660); Spironolactone Action Pathway (SMP00134); Sufentanil Action Pathway (SMP00417); Timolol Action Pathway (SMP00659); Tocainide Action Pathway (SMP00330); Torsemide Action Pathway (SMP00118); Tramadol Action Action Pathway (SMP00671); Trehalose Degradation (SMP00467); Triamterene Action Pathway (SMP00132); Trichlormethiazide Action Pathway (SMP00121); Verapamil Action Pathway (SMP00375)

Gene Ontology:
Biological process: visual learning; regulation of vasoconstriction; regulation of blood pressure; ATP biosynthetic process; negative regulation of striated muscle contraction; negative regulation of heart contraction; regulation of the force of heart contraction; adult locomotory behavior; locomotion; ATP hydrolysis coupled proton transport; regulation of striated muscle contraction; regulation of smooth muscle contraction; regulation of respiratory gaseous exchange by neurological system process; reduction of cytosolic calcium ion concentration; neurotransmitter uptake
Cellular component: sodium:potassium-exchanging ATPase complex; caveola; dendritic spine; sarcolemma; endosome; synapse; cytoplasm
Component: integral to membrane; intrinsic to membrane; membrane part; membrane; cell part
Function: hydrolase activity, acting on acid anhydrides, catalyzing transmembrane movement of substances; cation transmembrane transporter activity; atpase activity, coupled to transmembrane movement of ions, phosphorylative mechanism; atpase activity, coupled to transmembrane movement of ions; monovalent inorganic cation transmembrane transporter activity; inorganic cation transmembrane transporter activity; binding; ion transmembrane transporter activity; hydrolase activity, acting on acid anhydrides; catalytic activity; hydrolase activity; nucleoside binding; purine nucleoside binding; adenyl nucleotide binding; adenyl ribonucleotide binding; atp binding; transporter activity; substrate-specific transmembrane transporter activity; transmembrane transporter activity
Molecular function: sodium:potassium-exchanging ATPase activity; cation-transporting ATPase activity; ATP binding; metal ion binding
Process: purine nucleotide biosynthetic process; cation transport; metabolic process; nitrogen compound metabolic process; cellular nitrogen compound metabolic process; nucleobase, nucleoside, nucleotide and nucleic acid metabolic process; nucleobase, nucleoside and nucleotide metabolic process; nucleoside phosphate metabolic process; nucleotide metabolic process; ion transport; monovalent inorganic cation transport; purine nucleoside triphosphate biosynthetic process; transport; atp biosynthetic process; establishment of localization; purine ribonucleoside triphosphate biosynthetic process; purine nucleotide metabolic process

References:
PMID 15489334, PMID 16710414, PMID 18669648, PMID 9872452, PMID 3035563, PMID 3036582, PMID 2477373, PMID 2537767, PMID 12953268, PMID 12539047, PMID 15174025

Protein: Sodium/potassium-transporting ATPase subunit alpha-2 (gene ATP1A2, UniProt P50993, HMDBP01534, locus 1q23.2); also called Na(+)/K(+) ATPase alpha-2 subunit, Sodium pump subunit alpha-2